Pathway figure: Engineering and mechanism of Piezo1-exosome scaffold therapy for ONFH
Paper: PMC13200330
Candidate Homo sapiens genes, from OCR of the figure and alias matching: RUNX2, PIEZO1, YAP1, VEGFA, CTNNB1
